Emerging Potential of Exosomes on Adipogenic Differentiation of Mesenchymal Stem Cells
Emerging Potential of Exosomes on Adipogenic Differentiation of Mesenchymal Stem Cells. Yuxuan Zhong, et al. Front Cell Dev Biol. 2021;9:649552. PMC8258133, F2

Exosomes regulate adipogenic differentiation. miR-450a-5p contained in exosomes from rat adipose tissue promotes adipogenesis by inhibiting the expression of WISP2. Exosomes secreted by M1 macrophages significantly promote lipid droplet formation by up-regulating the expression of PPAR-gamma gene. miR-1246 in FBS secreted exosomes inhibits adipogenic differentiation by targeting EBF1. Gastric cancer exosome-delivered ciRS-133 promotes adipogenic differentiation by suppressing the functionality of miR-133 and promoting PRDM16 expression. Lung tumor cell A549-derived exosomes inhibit adipogenic differentiation via TGFβ signaling pathway. miR-92a-3p in K562 cell line inhibits adipogenesis of ADSC by reducing C/EBP α expression after transcription.

Automatic matches of the figure's words to Homo sapiens gene names (unchecked): MIR1246, MSC, PRDM16, EBP
Automatic matches of the figure's words to Mus musculus gene names (unchecked): Msc, Prdm16, Ebp
